MNXR143367: Dna5mtc Demand reaction

Reaction: DNA 5-methylcytosine [side 1] = DNA 5-methylcytosine [side 2]
Mass and charge balanced. Transport between compartments.

The same reaction in each source database:
- BiGG SK_dna5mtc_c (Dna5mtc Demand reaction): DNA 5-methylcytosine [model boundary] = DNA 5-methylcytosine [cytosol]
